Relations of Homo sapiens GRB14 in PhosphoSitePlus, through Pathway Commons

GRB14 has its phosphorylation controlled by CSNK2A1 [PMID 20166139, 24535599, 24719451, 27251275, 28130417]; GSK3A [PMID 24275569, 24535599, 24719451, 27251275, 28130417]; GSK3B [PMID 20166139, 24275569, 24535599, 24719451, 27251275, 28130417].